Prickle development from glandular trichomes
Transcriptome analysis provides insight into prickle development and its link to defense and secondary metabolism in Solanum viarumDunal. Shatrujeet Pandey, et al. Sci Rep. 2018;8:17092. PMC6244164, F8

Putative layouts showing the summary of the possible signaling pathway governing prickle development from GT and enhance the secondary metabolism. Green arrow indicates down-regulation, red arrows up-regulation and dashes arrow putative pathways.
